Organism: Listeria monocytogenes serovar 1/2a (strain ATCC BAA-679 / EGD-e)

Member: Ribitol-5-phosphate cytidylyltransferase, gene tarI (lmo1086), UniProt Q8Y832, EC 2.7.7.40
  D-ribitol 5-phosphate + CTP + H(+) = CDP-L-ribitol + diphosphate [RHEA:12456]
  Evidence for the pathway: by sequence model

Pathway: poly(ribitol phosphate) teichoic acid biosynthesis (cell wall biogenesis) in Listeria monocytogenes serovar 1/2a (strain ATCC BAA-679 / EGD-e).
